Data on one enzyme class from the literature (BRENDA) (part 5 of 14)
Source tissue in Homo sapiens: vascular endothelial cell [El-Benna 2010]; aortic smooth muscle cell [Gao 2009]; bone [Gao 2009]; brain [Gao 2009, Kleinschnitz 2010]; breast [Gao 2009]; eye [Gao 2009]; gastrointestinal tract [Gao 2009]; heart [Gao 2009]; inner ear [Gao 2009]; kidney (Nox4 is the predominant isoform expressed in renal cells) [Gao 2009]; lymphoid tissue [Gao 2009]; ovary [Gao 2009]; placenta [Gao 2009]; prostate gland [Gao 2009]; retina [Gao 2009]; salivary gland [Gao 2009]; spleen [Gao 2009]; testis [Gao 2009]; thyroid [Gao 2009]; uterus [Gao 2009]; vasculature [Gao 2009]; leukemia cell [Maraldi 2009]; M-07E cell [Maraldi 2009]; 293-F FreeStyle cell [Borbely 2010]; HEK-293F cell [Borbely 2010]; T-REx 293 cell [Laleu 2010]; blood vessel [Kleinschnitz 2010, Lassegue 2012]; cerebrum [Kleinschnitz 2010]; endothelial cell [Kleinschnitz 2010, Lassegue 2012]; neuron [Kleinschnitz 2010]; dermal fibroblast (dermal fibroblasts overexpress specifically Nox4) [Loughlin 2010]; carcinoma cell (the cytosolic N-terminal segment, containing 4 calcium binding EF-hands is missing in Nox5S, a short calcium-insensitive variant, which is the dominant isoform in carcinoma cells, and expressed together with the long Nox5L in endothelial cells. Nox5S may be constitutively active or be a competitive inhibitor of calcium-dependent activation when present in the same tetrameric complex as Nox5L) [Lassegue 2012]; cardiomyocyte (in ischemic cardiomyocytes, Nox2 is upregulated in the cytosol and targeted to the nuclear pore complex) [Lassegue 2012]; cardiovascular system [Lassegue 2012]; colon (Nox1 is most highly expressed in colon epithelium. In colon the cytosolic subunits p47phox and p67phox are not expressed and are replaced by Noxo1 and Noxa1) [Lassegue 2012]; epithelium [Lassegue 2012]; fibroblast (adventitial and cardial) [Lassegue 2012]; lung (five splice variants of Nox4, named Nox4A through E, are found in lung epithelial cells) [Lassegue 2012]; Nox5 expression is restricted to fewer tissues. Nox4 activity is constitutive, addition of cytosol to membrane fractions in transfected cells does not increase Nox4 activity, also transfection of organizer and activator subunits does not increase reactive oxygen species production [Lassegue 2012]; phagocyte (high expression level of Nox2) [Lassegue 2012]; vascular smooth muscle cell [Lassegue 2012]; vascular wall [Lassegue 2012]; 8505C cell [Azouzi 2017]; BCPAP cell [Azouzi 2017]; papillary thyroid carcinoma cell [Azouzi 2017]
Source tissue in Homo sapiens: B-lymphocyte [Cachat 2015]; dendritic cell [Cachat 2015]; eosinophil [Cachat 2015]; macrophage [Cachat 2015]; brain cancer cell [Antony 2013]; breast cancer cell [Antony 2013]; colon cancer cell [Antony 2013]; LOX-IMVI cell [Antony 2013]; lung cancer cell [Antony 2013]; melanoma cell [Antony 2013]; non-Hodgkin lymphoma cell [Antony 2013]; ovary cancer cell [Antony 2013]; prostate cancer cell [Antony 2013]; UACC-257 cell [Antony 2013]; thyrocyte [Ameziane-El-Hassani 2015]
Post-translational modification in Homo sapiens: glycoprotein (cytochrome b558 subunit gp91-phox of the multicomponent complex is heavily glycosylated) [Umeki 1994b]; side-chain modification (phosphorylation of cytosolic component p47-phox) [Umeki 1994b]; glycoprotein (5 N-glycosylation sites) [De Deken 2002]; glycoprotein [Caillou 2001, Grasberger 2007, Matsumoto 2014]; glycoprotein (isoform Duox2, partial glycosylation. Post-translational modifications during the maturation process may be implicated in the mechanism of H2O2 formation by favoring intramolecular superoxide dismutation) [Ameziane-El-Hassani 2005]; coexpression of enzyme and enzyme maturation factor DuoxA2 allows ER-to-Golgi transition, maturation, and translocation to the plasma membrane of functional isoform Duox2 in a heterologous system [Grasberger 2006]; phosphoprotein (subunit p47phox is a substrate for interleukin-1 receptor-associated kinase-4, which phosphorylates p47phox at residues T133, S288, and T356. p47phox is phosphorylated in granulocytes in response to lipopolysaccharide stimulation. Lipopolysaccharide-dependent phosphorylation of p47phox is enhanced by the inhibition of p38 MAP kinase) [Pacquelet 2007]; oxidative folding of wild-type protein in the endoplasmic reticulum is the rate-limiting step in the maturation, which is not faciltated by the speific maturation factor DUOXA2. DUOXA2 may allow for rapid exit of folded protein from the endoplasmatic reticulum or enahnced degradation of mutant protein [Grasberger 2007]; phosphoprotein [Arora 2010]; phosphoprotein (in intact cells, NADPH oxidase activation is accompanied by phosphorylation of enzyme components p47phox, p67phox, p40phox, p22phox and gp91phox, along with several protein-protein interactions. P47phox is phosphorylated on multiple sites located in its carboxy-terminal portion, including serines 303-379, which play a central role in NADPH oxidase activation and regulation) [El-Benna 2012]; glycoprotein (3 loops of Nox2 are extracellular and include consensus asparagine glycosylation sites. Phosphorylation of p67phox, mediated by PKCdelta, ERK2 and p38 MAPK, increases superoxide production by Nox2) [Lassegue 2012]; phosphoprotein (phosphorylation of serine 461 by protein kinase A, serine 282 by ERK1/2 or p38 MAPK, or serine 172 by PKA or PKC, decreases ROS production by Nox1. Phosphorylation of p40phox on serine and threonine by PKC is increased during stimulation, particularly at threonine 154) [Lassegue 2012]
Variants in Homo sapiens: D506N (heterozygous mutation isolating in clinically unaffected mother and in a brother, while the patient suffering congenital hypothyroidism additionally carries heterozygous mutation ins602g to fsX300) [Pfarr 2006]; identification of heterozygous mutation in enzyme gene leading to premature stop at codon 300 and resulting in primary hypothyroidism [Pfarr 2006]; D484T mutant of the alpha-helical loop of isoform Nox2, neither NADPH oxidase nor iodonitrotetrazolium reductase activity [Li 2005]; D500A mutant of the alpha-helical loop of isoform Nox2, neither NADPH oxidase nor iodonitrotetrazolium reductase activity [Li 2005]; D500G mutant of the alpha-helical loop of isoform Nox2, neither NADPH oxidase nor iodonitrotetrazolium reductase activity [Li 2005]; D500R mutant of the alpha-helical loop of isoform Nox2, neither NADPH oxidase nor iodonitrotetrazolium reductase activity [Li 2005]; K195A mutation in D-loop of isoform Nox2, complete loss of enzymic activity, but normal p47phox translocation and normal iodonitrotetrazolium reductase activity [Li 2005]; K195E mutation in D-loop of isoform Nox2, complete loss of enzymic activity, but normal p47phox translocation and normal iodonitrotetrazolium reductase activity [Li 2005]; replacement of D-loop of isoform Nox2 with the homolog of Nox1, Nox3, or Nox4 is fully functional. Formylmethionine-activated mutant D-loopNox4 in Nox2 shows 4- to 8fold higher activity than wild-type [Li 2005]; R198A/R198A mutation in D-loop of isoform Nox2, complete loss of enzymic activity, but normal p47phox translocation and normal iodonitrotetrazolium reductase activity [Li 2005]; R198Q/R199Q mutation in D-loop of isoform Nox2, complete loss of enzymic activity, but normal p47phox translocation and normal iodonitrotetrazolium reductase activity [Li 2005]; R199E mutation in D-loop of isoform Nox2, complete loss of enzymic activity, but normal p47phox translocation and normal iodonitrotetrazolium reductase activity [Li 2005]; R199Q mutation in D-loop of isoform Nox2. Formylmethionine-activated mutant shows 4- to 8fold higher activity than wild-type [Li 2005]; inhibition of subunit Nox4 expression by small interfering RNA reduces angiogenic responses, in both human microvascular and umbilical vein endothelial cells. Overexpression of wild-type Nox4 enhances, whereas expression of a dominant negative form of Nox4 suppresses the angiogenic responses in endothelial cells. These effects are mimicked by exogenous H2O2 and the antioxidant compound ebselen, respectively. Overexpression of Nox4 enhances receptor tyrosine kinase phosphorylation and the activation of extracellular signal-regulated kinase. Nox4 expression also promotes proliferation and migration of endothelial cells, and reduces serum deprivation-induced apoptosis [Datla 2007a]
Variants in Homo sapiens: in cells with knock-out of beta sub-unit of cytochrome b558 of subunit NOX2, a nitric oxide synthase is able to provide NAD(P)H oxidase activity. Mutants produce roughly the same amount of superoxide anion as wild-type cells, but only half the amount of nitric oxide. In presence of nitric oxides synthase inhibitor L-NAME, production of H2O2 and ONOO- by mutant cells is almost abolished [Verchier 2007]; a fusion protein NOXA1N-RacQ61L between truncated subunit NOXA1 residues1-211 and constitutively active Rac1 mutant Q61L exhibits 6-fold increase of the basal Nox1 activity, but C-terminal truncated NOXO1 residues 1-292 show little effect on the activity [Nisimoto 2008]; the linker region between the phox homology domain and N-terminal SH3 domain plays a role in blocking the binding of the phosphoinositide 3,4-bisphosphate. Replacement of linker residues 151-158 with glycine alters NMR-measured spin lattice relaxation rates and sedimentation velocity, suggesting that the phox homology domain is released from its autoinhibited conformation. The mutant displays phosphoinositide 3,4-bisphosphate binding activity comparable to that of the isolated phox homology domain but has greatly reduced NAD(P)H oxidase activity upon activation [Shen 2008]; single nucleotide polymorphisms 242C/T and 640A/G in the gene encoding p22phox subunit of NAD(P)H oxidase are marginally significantly associated with asthma, but single nucleotide polymorphisms 640A/G shows a significant association with sensitization to two allergens tested. Haplotype 930G/242T/640A is associated with an increased risk of asthma [Izakovicova Holla 2008]; knock-down of isoform Nox4 expression by RNAi results in cell-growth inhibition and enhances induction of apoptosis by chemotherapeutic agents in cultured glioma cell lines [Shono 2008]; knockdown of isoform NOX5-S or NF-kappaB1 p50 by their small interfering RNA significantly inhibits acid-induced cyclooxygenase COX2 expression and prostaglandin PGE2 production in SEG-1 cells. In a Barrett's cell line overexpressing isoform NOX5-S, inhibitor of kappaB is significantly reduced, and luciferase activity increased when these Barrett' s cells are transfected with a plasmid carrying NF-kappaB fused to luciferase. Overexpression of NOX5-S in Barretts cells significantly increases H2O2 production,cyclooxygenase COX2 expression, PGE2 production, and thymidine incorporation [Si 2007]; R57Q (mutation in the phophatidylinositol 3-phosphate binding region of subunit p47phox. Mutation abrogates phophatidylinositol 3-phosphate binding and produces a dominant inhibitory effect on agonist-induced superoxide production and membrane translocation of subunits p47phox and p67phox. Mutant p40phox displayes increased association with actin and moesin and is found enriched in the Triton X-100-insoluble fraction along with p67phox and p47phox) [Chen 2007d]
Variants in Homo sapiens: R57Q/D289A (double mutant of subunit p40phox. Mutant fails to associate with subunits p67phox or p47phox in co-immunoprecipitation and Western blotting assays and abolishes the dominant inhibitory effect of mutant R57Q in phorbol 12-myristate 13-acetate- or formyl-Met-Leu-Phe-induced superoxide production) [Chen 2007d]; silencing of subunit p47phox with siRNA. Active NAD(P)H oxidase is required for vascular endothelial growth factor activation of phosphoinositide 3-kinase-Akt-forkhead, and p38 mitogen-activated kinase, but not extracellular signal-related kinase 1/2 or c-Jnu N-terminal kinase. The permissive role of NADPH oxidase on phosphoinositide 3-kinase-Akt-forkhead signaling is mediated at post-vascular endothelial growth factor receptor levels and involves the nonreceptor tyrosine kinase Src [Abid 2007]; in cells deficient for von Hippel-Lindau tumor suppressor gene, protein levels of subunit p22phox, of isoform Nox4 and NADPH-dependent superoxide levels are increased. Down-regulation of isoforms Nox1, Nox4, and p22phox expression by small interfering RNA decreases hypoxia-inducible factor 2alpha# protein expression and inhibits Akt and 4E-BP1 phosphorylation [Block 2007]; depletion of endogenous subunit p40phoxusing lentiviral short hairpin RNA reduces reactive oxygen species production and impairs bacterial killing by phagolysosomes under conditions where subunit p67phox levels remain constant. Depletion of p40phox reduces both the maximal rate and total amount of ROS produced without altering theKM value of the oxidase forNADPH [Bissonnette 2008]; D506N (naturally occuring missense mutation. Mutant display a partial deficiency phenotype with reduced surface expression of protein with normal intrinsic activity in generating H2O2. N-glycan moieties of the mutant protein are not subject to normal modification in the Golgi apparatus) [Grasberger 2007]; Q36H (naturally occuring missense mutation. Mutation completely prevents routing of the protein to the cell surface. Protein is predominantly present as core N-glycosylated, thiol-reduced folding intermediate and retained within the endoplasmic reticulum) [Grasberger 2007]; R376W (naturally occuring missense mutation. Mutation completely prevents routing of the protein to the cell surface. Protein is predominantly present as core N-glycosylated, thiol-reduced folding intermediate and retained within the endoplasmic reticulum) [Grasberger 2007]; medicine (epigenetic silencing of Duox is frequently observed in lung cancer) [Luxen 2009]
Variants in Homo sapiens: Nox5 is unaffected by expression or knockdown p22phox intransfected cells. The cytosolic N-terminal segment, containing 4 calcium binding EF-hands is missing in Nox5S, a short calcium-insensitive variant, which is the dominant isoform in carcinoma cells, and expressed together with the long Nox5L in endothelial cells. Replacing the first transmembrane domain of Nox4 by that of Nox1, or altering the last extracellular loop of Nox4, makes it produce superoxide, rather than peroxide. Deletion of the NADPH binding domain produces a dominant-negative Nox4. Nox1-Nox4 and Nox2-Nox4 chimeras are active without transfection of cytosolic subunits, whereas the opposite Nox4-Nox2 chimera requires activation. Mutation of the proline-rich domain of p22phox required for docking organizers does not affect Nox4 activity [Lassegue 2012]; P437H (the mutation in the canonical NADPH binding motif of Nox4, analogous to the Nox2 mutation of a CGD patient, abolishes activity) [Lassegue 2012]; R96E (Nox4 is inhibited by an R96E mutation in the cytosolic B loop, a region of the amino-terminal domain that interacts with the NADPH binding site) [Lassegue 2012]; E99Q/E143Q (site-directed mutagenesis, mutation in the Ca2+ binding domain of NOX5) [Wei 2010]
Subunits in Homo sapiens: x * 47000-48000, p47-phox, cytosolic component of the multicomponent complex, SDS-PAGE [Umeki 1994b]; x * 65000-67000, p67-phox, cytosolic component of the multicomponent complex, SDS-PAGE [Umeki 1994b]; dimer (1 * 22000-23000 + 1 * 76000-91000, subunits of the membrane component of the enzyme complex, cytochrome b558, SDS-PAGE) [Umeki 1994b]; x * 165000, SDS-PAGE [El Hassani 2005]; guanine nucleotide exchange factor betaPix interacts with enzyme with the PH domain of betaPix binding to the FAD-binding region of enzyme. Additionally, NADPH oxidase organizer 1, NoxO1, interacts with enzyme [Park 2006]; More the alpha-helical loop of isoform Nox2 is probably involved in the correct assembly of the NADPH oxidase complex, permitting cytosolic factor translocation and electron transfer from NADPH to FAD [Li 2005]; subunit p22phox co-immunoprecipitates with Hippel-Lindau tumor suppressor in vivo and is target of ubiquitination [Block 2007]; Duox proteins form functional heterodimers with their respective DuoxA subunits, in close analogy to the phagocyte NADPH oxidase. Characterization of novel DuoxA1 isoforms and mispaired Duox-DuoxA complexes reveals that heterodimerization is a prerequisite for reactive oxygen species production. Functional Duox1 and Duox2 localize to the leading edge of migrating cells, augmenting motility and wound healing. DuoxA subunits are responsible for targeting functional oxidases to distinct cellular compartments in lung epithelial cells [Luxen 2009]; active phagocyte NADPH oxidase is a multicomponent enzyme complex composed of six proteins: p22phox (phox: phagocyte oxidase), gp91phox/NOX2, p47phox, p67phox, p40phox and the small G-protein Rac1 or Rac2, enzyme structure, overview [El-Benna 2012]; Nox2 structure homology modeling, and structure and activation mechanism of NOX proteins, overview. Nox2 is composed of two main domains of equal sizes with very different properties. The amino-terminal moiety includes six transmembrane alpha-helices I-VI connected by 5 loops A-E. The cytosolic carboxy-terminal moiety of Nox2 constitutes a dehydrogenase domain that includes consensus binding sites for its NADPH substrate and FAD cofactor. NOX2 p40phox is composed of an N-terminal PX domain, a central SH3 domain and a C-terminal PB1 domain. The C-terminal PB1 domain of p40phox interacts with the PB1 domain of p67phox [Lassegue 2012]; x * 65000, SDS-PAGE [Azouzi 2017]
Molecular weight in Homo sapiens: 160000 Da (SDS-PAGE, deglycosylated form) [De Deken 2002]; 180000 Da (SDS-PAGE, protein from transfected cells) [De Deken 2002]; 190000 Da (SDS-PAGE) [De Deken 2002]; 180000 Da (SDS-PAGE) [De Deken 2000]; 138000 Da (calculated from cDNA sequence) [Dupuy 1999]; 164000 Da (SDS-PAGE) [Caillou 2001]; 165000 Da (x * 165000, SDS-PAGE) [El Hassani 2005]; 65000 Da (SDS-PAGE) [Borbely 2010, Laleu 2010]
pH optimum in Homo sapiens: 7.5-8 (assay at) [Wei 2010]
Temperature optimum in Homo sapiens: 20 °C (assay at) [Wei 2010]
Stability in Homo sapiens: association with p22phox is required for Nox4 activity, the 2 proteins stabilize each other [Lassegue 2012]; Nox1 activity is dependent on chaperones Hsp90 and PDI, which appear to be necessary not only for protein folding after synthesis, but also to maintain enzyme stability [Lassegue 2012]
Cloning in Homo sapiens: Cos-7, CHO, Hek293, NIH3T3, HeLa and PLB-XCGD cells transfected with ThOX2 DNA, protein is expressed but is exclusively found in cytoplasm and shows no activity [De Deken 2002]; cloning of full length cDNA [Dupuy 1999]; expression in H9C2 cell [Biswas 2006]; expression in HeLa cells and COS-7 cells [Miyano 2007]; expression in COS-7 cell [Tian 2008]; stable transfection of COS-7 cells of subunits gp91phox, p22phox, p67phox, p47phox, and also p40phox fused to the N-terminus of green fluorescent protein [Chen 2007d]; expression in HeLa cell [Grasberger 2007]; expression of His6-tagged wild-type and E99Q/E143Q mutant Ca2+ binding domain, residues 1-169, of NOX5 in Escherichia coli strain BL21(DE3) [Wei 2010]; expressed in Escherichia coli [Antony 2013]; expressed in HEK-293 cells [Matsumoto 2014]
Purification in Homo sapiens: cytochrome b558 and cytosolic components p47-phox and p67-phox [Umeki 1994b]; recombinant His6-tagged wild-type and E99Q/E143Q mutant Ca2+ binding domain of NOX5 from Escherichia coli strain BL21(DE3) by nickel affinity and hydrophobic interaction chromatography, followed by ultrafiltration [Wei 2010]
Application in Homo sapiens: medicine (mutations in enzyme gene should be considered as the molecular cause of congenital hypothyroidism in young patients with thyroid dyshormogenesis) [Pfarr 2006]; medicine (administration of thrombin to endothelial cells leads to upregulation of enzyme subunit p22phox accompanied by a delayed increase in generation of reactive oxygen species and enhanced proliferation. Existence of a positive feedback mechanism, whereby reactive oxygen species lead to elevated levels of p22phox and thus, sustained generation of reactive oxygen species as is observed in endothelial dysfunction) [Djordjevic 2005]; medicine (monocytes from sickle cell disease patients show higher levels of NAD(P)H oxidase subunit gp91phox gene expression and p47phox phosphorylation, along with increased interferon-gamma release by lymphocytes) [Marcal 2008]; medicine (inhibition of subunit Nox4 expression by small interfering RNA reduces angiogenic responses, in both human microvascular and umbilical vein endothelial cells. Overexpression of wild-type Nox4 enhances, whereas expression of a dominant negative form of Nox4 suppresses the angiogenic responses in endothelial cells. These effects are mimicked by exogenous H2O2 and the antioxidant compound ebselen, respectively. Overexpression of Nox4 enhances receptor tyrosine kinase phosphorylation and the activation of extracellular signal-regulated kinase. Nox4 expression also promotes proliferation and migration of endothelial cells, and reduces serum deprivation-induced apoptosis) [Datla 2007a]; medicine (rosiglitazone activates 5'-AMP-activated protein kinase which, in turn, prevents hyperactivity of NAD(P)H oxidase induced by high glucose, possibly through protein kinase C inhibition. Rosiglitazone protects endothelial cells against glucose-induced oxidative stress with an 5'-AMP-activated protein kinase-dependent and a PPARgamma-independent mechanism) [Ceolotto 2007]; medicine in peripheral blood lymphocytes from children with acute asthma, activity of NAD(P)H oxidase is significantly increased. Plasma levels of malondialdehyde, and nitric oxide are also markedly elevated, while catalase activity is decreased. Treatment of lymphocytes with salbutamol at 10 microg per ml, prevents the attenuation of catalase activity but significantly increases the levels of nitroc oxide and NAD(P)H oxidase activity. Levels of isoform NOX-1 mRNA are significantly increased in peripheral blodd lymphocytes following treatment with NO donor, S-nitroso-N-acetyl penicillamine. Subunit gp91phox protein is also two- to threefold increased following treatment with S-nitroso-N-acetyl penicillamine and leads to increased NAD(P)H oxidase activity [Owayed 2008]

Enzyme: EC 1.6.3.1: NAD(P)H oxidase (H2O2-forming).

References:
[Umeki 1994b] Umeki, S. Mechanisms for the activation/electron transfer of neutrophil NADPH-oxidase complex and molecular pathology of chronic granulomatous disease (1994), Ann. Hematol., 68, 267-277.
[De Deken 2002] De Deken, X.; Wang, D.; Dumont, J.E.; Miot, F. Characterization of ThOX proteins as components of the thyroid H2O2-generating system (2002), Exp. Cell Res., 273, 187-196.
[De Deken 2000] De Deken, X.; Wang, D.; Many, M.C.; Costagliola, S.; Libert, F.; Vassart, G.; Dumont, J.E.; Miot, F. Cloning of two human thyroid cDNAs encoding new members of the NADPH oxidase family (2000), J. Biol. Chem., 275, 23227-23233.
[Dupuy 1999] Dupuy, C.; Ohayon, R.; Valent, A.; Noel-Hudson, M.S.; Deme, D.; Virion, A. Purification of a novel flavoprotein involved in the thyroid NADPH oxidase. Cloning of the porcine and human cDNAs (1999), J. Biol. Chem., 274, 37265-37269.
[Caillou 2001] Caillou, B.; Dupuy, C.; Lacroix, L.; Nocera, M.; Talbot, M.; Ohayon, R.; Deme, D.; Bidart, J.M.; Schlumberger, M.; Virion, A. Expression of reduced nicotinamide adenine dinucleotide phosphate oxidase (ThoX, LNOX, Duox) genes and proteins in human thyroid tissues (2001), J. Clin. Endocrinol. Metab., 86, 3351-3358.
[El Hassani 2005] El Hassani, R.A.; Benfares, N.; Caillou, B.; Talbot, M.; Sabourin, J.; Belotte, V.; Morand, S.; Gnidehou, S.; Agnandji, D.; Ohayon, R.; Kaniewski, J.; Noel-Hudson, M.; Bidart, J.; Schlumberger, M.; Virion, A.; Dupuy, C. Dual oxidase2 is expressed all along the digestive tract (2005), Am. J. Physiol., 288, G933-G942.
[Biswas 2006] Biswas, S.; Gupta, M.K.; Chattopadhyay, D.; Mukhopadhyay, C.K. Insulin-induced activation of hypoxia inducible factor-1 requires generation of reactive oxygen species by NADPH oxidase (2006), Am. J. Physiol. Heart Circ. Physiol., 292, 758-766.
[Park 2006] Park, H.S.; Park, D.; Bae, Y.S. Molecular interaction of NADPH oxidase 1 with betaPix and Nox Organizer 1 (2006), Biochem. Biophys. Res. Commun., 339, 985-990.
[Pfarr 2006] Pfarr, N.; Korsch, E.; Kaspers, S.; Herbst, A.; Stach, A.; Zimmer, C.; Pohlenz, J. Congenital hypothyroidism caused by new mutations in the thyroid oxidase 2 (THOX2) gene (2006), Clin. Endocrinol. (Oxf.), 65, 810-815.
[Djordjevic 2005] Djordjevic, T.; Pogrebniak, A.; BelAiba, R.S.; Bonello, S.; Wotzlaw, C.; Acker, H.; Hess, J.; Goerlach, A. The expression of the NADPH oxidase subunit p22phox is regulated by a redox-sensitive pathway in endothelial cells (2005), Free Radic. Biol. Med., 38, 616-630.
[Li 2005] Li, X.J.; Grunwald, D.; Mathieu, J.; Morel, F.; Stasia, M.J. Crucial role of two potential cytosolic regions of Nox2, 191TSSTKTIRRS200 and 484DESQANHFAVHHDEEKD500, on NADPH oxidase activation (2005), J. Biol. Chem., 280, 14962-14973.
[Ameziane-El-Hassani 2005] Ameziane-El-Hassani, R.; Morand, S.; Boucher, J.L.; Frapart, Y.M.; Apostolou, D.; Agnandji, D.; Gnidehou, S.; Ohayon, R.; Noel-Hudson, M.S.; Francon, J.; Lalaoui, K.; Virion, A.; Dupuy, C. Dual oxidase-2 has an intrinsic Ca2+-dependent H2O2-generating activity (2005), J. Biol. Chem., 280, 30046-30054.
[Grasberger 2006] Grasberger, H.; Refetoff, S. Identification of the maturation factor for dual oxidase. Evolution of an eukaryotic operon equivalent (2006), J. Biol. Chem., 281, 18269-18272.
[Marcal 2008] Marcal, L.E.; Dias-da-Motta, P.M.; Rehder, J.; Mamoni, R.L.; Blotta, M.H.; Whitney, C.B.; Newburger, P.E.; Costa, F.F.; Saad, S.T.; Condino-Neto, A. Up-regulation of NADPH oxidase components and increased production of interferon-gamma by leukocytes from sickle cell disease patients (2008), Am. J. Hematol., 83, 41-45.
[Datla 2007a] Datla, S.R.; Peshavariya, H.; Dusting, G.J.; Mahadev, K.; Goldstein, B.J.; Jiang, F. Important role of Nox4 type NADPH oxidase in angiogenic responses in human microvascular endothelial cells in vitro (2007), Arterioscler. Thromb. Vasc. Biol., 27, 2319-2324.
[Ceolotto 2007] Ceolotto, G.; Gallo, A.; Papparella, I.; Franco, L.; Murphy, E.; Iori, E.; Pagnin, E.; Fadini, G.P.; Albiero, M.; Semplicini, A.; Avogaro, A. Rosiglitazone reduces glucose-induced oxidative stress mediated by NAD(P)H oxidase via AMPK-dependent mechanism (2007), Arterioscler. Thromb. Vasc. Biol., 27, 2627-2633.
[Verchier 2007] Verchier, Y.; Lardy, B.; Nguyen, M.V.; Morel, F.; Arbault, S.; Amatore, C. Concerted activities of nitric oxide synthases and NADPH oxidases in PLB-985 cells (2007), Biochem. Biophys. Res. Commun., 361, 493-498.
[Pacquelet 2007] Pacquelet, S.; Johnson, J.L.; Ellis, B.A.; Brzezinska, A.A.; Lane, W.S.; Munafo, D.B.; Catz, S.D. Cross-talk between IRAK-4 and the NADPH oxidase (2007), Biochem. J., 403, 451-461.
[Nisimoto 2008] Nisimoto, Y.; Tsubouchi, R.; Diebold, B.A.; Qiao, S.; Ogawa, H.; Ohara, T.; Tamura, M. Activation of NADPH oxidase 1 in tumor colon epithelial cell (2008), Biochem. J., 415, 57-65.
[Shen 2008] Shen, K.; Sergeant, S.; Hantgan, R.R.; McPhail, L.C.; Horita, D.A. Mutations in the PX-SH3A linker of p47phox decouple PI(3,4)P2 binding from NADPH oxidase activation (2008), Biochemistry, 47, 8855-8865.
[Miyano 2007] Miyano, K.; Sumimoto, H. Role of the small GTPase Rac in p22phox-dependent NADPH oxidases (2007), Biochimie, 89, 1133-1144.
[Tian 2008] Tian, W.; Li, X.J.; Stull, N.D.; Ming, W.; Suh, C.I.; Bissonnette, S.A.; Yaffe, M.B.; Grinstein, S.; Atkinson, S.J.; Dinauer, M.C. Fc{gamma}R-stimulated activation of the NADPH oxidase: Phosphoinositide binding protein p40phox regulates NADPH oxidase activity after enzyme assembly on the phagosome (2008), Blood, 112, 3867-3877.
[Owayed 2008] Owayed, A.; Dhaunsi, G.S.; Al-Mukhaizeem, F. Nitric oxide-mediated activation of NADPH oxidase by salbutamol during acute asthma in children (2008), Cell Biochem. Funct., 26, 603-608.
[Izakovicova Holla 2008] Izakovicova Holla, L.; Kankova, K.; Znojil, V. Haplotype analysis of the NADPH oxidase p22 gene in patients with bronchial asthma (2008), Int. Arch. Allergy Immunol., 148, 73-80.
[Shono 2008] Shono, T.; Yokoyama, N.; Uesaka, T.; Kuroda, J.; Takeya, R.; Yamasaki, T.; Amano, T.; Mizoguchi, M.; Suzuki, S.O.; Niiro, H.; Miyamoto, K.; Akashi, K.; Iwaki, T.; Sumimoto, H.; Sasaki, T. Enhanced expression of NADPH oxidase Nox4 in human gliomas and its roles in cell proliferation and survival (2008), Int. J. Cancer, 123, 787-792.
[Si 2007] Si, J.; Fu, X.; Behar, J.; Wands, J.; Beer, D.G.; Souza, R.F.; Spechler, S.J.; Lambeth, D.; Cao, W. NADPH oxidase NOX5-S mediates acid-induced cyclooxygenase-2 expression via activation of NF-kappaB in Barretts esophageal adenocarcinoma cells (2007), J. Biol. Chem., 282, 16244-16255.
[Chen 2007d] Chen, J.; He, R.; Minshall, R.D.; Dinauer, M.C.; Ye, R.D. Characterization of a mutation in the Phox homology domain of the NADPH oxidase component p40phox identifies a mechanism for negative regulation of superoxide production (2007), J. Biol. Chem., 282, 30273-30284.
[Abid 2007] Abid, M.R.; Spokes, K.C.; Shih, S.C.; Aird, W.C. NADPH oxidase activity selectively modulates vascular endothelial growth factor signaling pathways (2007), J. Biol. Chem., 282, 35373-35385.
[Block 2007] Block, K.; Gorin, Y.; Hoover, P.; Williams, P.; Chelmicki, T.; Clark, R.A.; Yoneda, T.; Abboud, H.E. NAD(P)H oxidases regulate HIF-2alpha protein expression (2007), J. Biol. Chem., 282, 8019-8026.
[Bissonnette 2008] Bissonnette, S.A.; Glazier, C.M.; Stewart, M.Q.; Brown, G.E.; Ellson, C.D.; Yaffe, M.B. Phosphatidylinositol 3-phosphate-dependent and -independent functions of p40phox in activation of the neutrophil NADPH oxidase (2008), J. Biol. Chem., 283, 2108-2119.
[Grasberger 2007] Grasberger, H.; De Deken, X.; Miot, F.; Pohlenz, J.; Refetoff, S. Missense mutations of dual oxidase 2 (DUOX2) implicated in congenital hypothyroidism have impaired trafficking in cells reconstituted with DUOX2 maturation factor (2007), Mol. Endocrinol., 21, 1408-1421.
[Luxen 2009] Luxen, S.; Noack, D.; Frausto, M.; Davanture, S.; Torbett, B.E.; Knaus, U.G. Heterodimerization controls localization of Duox-DuoxA NADPH oxidases in airway cells (2009), J. Cell Sci., 122, 1238-1247.
[Arora 2010] Arora, S.; Vaishya, R.; Dabla, P.K.; Singh, B. NAD(P)H oxidases in coronary artery disease (2010), Adv. Clin. Chem., 50, 65-86.
[El-Benna 2010] El-Benna, J.; Dang, P.M.; Perianin, A. Peptide-based inhibitors of the phagocyte NADPH oxidase (2010), Biochem. Pharmacol., 80, 778-785.
[Gao 2009] Gao, L.; Mann, G.E. Vascular NAD(P)H oxidase activation in diabetes: a double-edged sword in redox signalling (2009), Cardiovasc. Res., 82, 9-20.
[Maraldi 2009] Maraldi, T.; Prata, C.; Vieceli Dalla Sega, F.; Caliceti, C.; Zambonin, L.; Fiorentini, D.; Hakim, G. NAD(P)H oxidase isoform Nox2 plays a prosurvival role in human leukaemia cells (2009), Free Radic. Res., 43, 1111-1121.
[Borbely 2010] Borbely, G.; Szabadkai, I.; Horvath, Z.; Marko, P.; Varga, Z.; Breza, N.; Baska, F.; Vantus, T.; Huszar, M.; Geiszt, M.; Hunyady, L.; Buday, L.; Orfi, L.; Keri, G. Small-molecule inhibitors of NADPH oxidase 4 (2010), J. Med. Chem., 53, 6758-6762.
[Laleu 2010] Laleu, B.; Gaggini, F.; Orchard, M.; Fioraso-Cartier, L.; Cagnon, L.; Houngninou-Molango, S.; Gradia, A.; Duboux, G.; Merlot, C.; Heitz, F.; Szyndralewiez, C.; Page, P. First in class, potent, and orally bioavailable NADPH oxidase isoform 4 (Nox4) inhibitors for the treatment of idiopathic pulmonary fibrosis (2010), J. Med. Chem., 53, 7715-7730.
[Kleinschnitz 2010] Kleinschnitz, C.; Grund, H.; Wingler, K.; Armitage, M.E.; Jones, E.; Mittal, M.; Barit, D.; Schwarz, T.; Geis, C.; Kraft, P.; et al Post-stroke inhibition of induced NADPH oxidase type 4 prevents oxidative stress and neurodegeneration (2010), PLoS Biol., 8, e1000479.
[Loughlin 2010] Loughlin, D.T.; Artlett, C.M. Precursor of advanced glycation end products mediates ER-stress-induced caspase-3 activation of human dermal fibroblasts through NAD(P)H oxidase 4 (2010), PLoS ONE, 5, e11093.
[El-Benna 2012] El-Benna, J.; Dang, P.M.; Perianin, A. Towards specific NADPH oxidase inhibition by small synthetic peptides (2012), Cell. Mol. Life Sci., 69, 2307-2314.
[Lassegue 2012] Lassegue, B.; San Martin, A.; Griendling, K.K. Biochemistry, physiology, and pathophysiology of NADPH oxidases in the cardiovascular system (2012), Circ. Res., 110, 1364-1390.
[Wei 2010] Wei, C.C.; Motl, N.; Levek, K.; Chen, L.Q.; Yang, Y.P.; Johnson, T.; Hamilton, L.; Stuehr, D.J. Conformational States and kinetics of the calcium binding domain of NADPH oxidase 5 (2010), Open Biochem. J., 4, 59-67.
[Azouzi 2017] Azouzi, N.; Cailloux, J.; Cazarin, J.M.; Knauf, J.A.; Cracchiolo, J.; Al Ghuzlan, A.; Hartl, D.; Polak, M.; Carre, A.; El Mzibri, M.; Filali-Maltouf, A.; Al Bouzidi, A.; Schlumberger, M.; Fagin, J.A.; Ameziane-El-Hassani, R.; Dupuy, C. NADPH oxidase NOX4 is a critical mediator of BRAF(V600E)-induced downregulation of the sodium/iodide symporter in papillary thyroid carcinomas (2017), Antioxid. Redox Signal., 26, 864-877 .
[Cachat 2015] Cachat, J.; Deffert, C.; Hugues, S.; Krause, K.H. Phagocyte NADPH oxidase and specific immunity (2015), Clin. Sci., 128, 635-648 .
[Antony 2013] Antony, S.; Wu, Y.; Hewitt, S.M.; Anver, M.R.; Butcher, D.; Jiang, G.; Meitzler, J.L.; Liu, H.; Juhasz, A.; Lu, J.; Roy, K.K.; Doroshow, J.H. Characterization of NADPH oxidase 5 expression in human tumors and tumor cell lines with a novel mouse monoclonal antibody (2013), Free Radic. Biol. Med., 65, 497-508 .
[Matsumoto 2014] Matsumoto, M.; Katsuyama, M.; Iwata, K.; Ibi, M.; Zhang, J.; Zhu, K.; Nauseef, W.M.; Yabe-Nishimura, C. Characterization of N-glycosylation sites on the extracellular domain of NOX1/NADPH oxidase (2014), Free Radic. Biol. Med., 68, 196-204 .
[Ameziane-El-Hassani 2015] Ameziane-El-Hassani, R.; Talbot, M.; de Souza Dos Santos, M.C.; Al Ghuzlan, A.; Hartl, D.; Bidart, J.M.; De Deken, X.; Miot, F.; Diallo, I.; de Vathaire, F.; Schlumberger, M.; Dupuy, C. NADPH oxidase DUOX1 promotes long-term persistence of oxidative stress after an exposure to irradiation (2015), Proc. Natl. Acad. Sci. USA, 112, 5051-5056 .